Curated chemical-gene interactions, Comparative Toxicogenomics Database
Organism: organism not stated

The compound results in decreased activity of protein:
- STAT1 (PMID 17072862)

Interactions in context:
- the compound inhibits the reaction [LEP protein inhibits the reaction [Rosiglitazone results in increased expression of PPARG mRNA]] (PMID 21352814)

Effects on cell and tissue processes:
- the compound results in increased apoptotic process, in B-Lymphocytes (PMID 7977303)

Compound: fludarabine (MeSH C024352)
